pncB
Escherichia coli K-12 MG1655, RegulonDB 14.5

Location: 989154-990356, reverse strand
Promoter sequences: the transcription start is the capital letter

Genes in order:
1. pncB (b0931): nicotinate phosphoribosyltransferase

Transcription units:
- pncB, from promoter pncBp (sigma70), start -58 from pncB, sequence aaaggtggcatatggtgtgatcggggttcaataaattgcgaaacaaggtatactccagcaGttcctgaagatgtttattgt; repressed by CRP-cyclic-AMP, NadR. Unrated evidence, PMID 2211655, 8729576.
